Possible Homo sapiens genes, matched automatically to the figure's text: ALDH7A1, PLP1, SOX3, THRB

Caption: The PLP synthesis pathway in E. coli, showing the positions at which serendipitous pathways facilitated by overproduction of the indicated enzymes tie into the normal pathway.
Paper: Three serendipitous pathways in E. coli can bypass a block in pyridoxal-5′-phosphate synthesis. Juhan Kim, et al. Mol Syst Biol. 2010;6:436-436. PMC3010111, Figure 1
Pathway figure: The PLP synthesis pathway in E
